Intracellular demand in Escherichia coli 55989
Subsystem of iEC55989_1330, a genome-scale metabolic model of Escherichia coli 55989. It holds 7 reactions.

Boundary reactions, cytosol, leaves the system: P-Cresol; 5'-deoxyribose; Aminoacetaldehyde; S-Adenosyl-4-methylthio-2-oxobutanoate; (2R,4S)-2-methyl-2,3,3,4-tetrahydroxytetrahydrofuran; Oxamate.
Boundary reactions, periplasm, leaves the system: 2 3 2'3' Tetrakis beta hydroxymyristoyl D glucosaminyl 1 6 beta D glucosamine 1 4' bisphosphate.